Ortholog: kelch-like protein 17 (actinfilin)
KEGG ortholog K10454
Symbol: KLHL17

Functional classification:
KEGG Orthology (KO) > Brite Hierarchies > Protein families: genetic information processing > Ubiquitin system
Ubiquitin system > Ubiquitin ligases (E3) > Multi subunit Ring-finger type E3 > Cul3 complex > Adoptor and target recognizing subunit (BTB)

Genes in model organisms:
Homo sapiens (human): KLHL17
Mus musculus (house mouse): Klhl17
Drosophila melanogaster (fruit fly): CG15097
Rattus norvegicus (rat): Klhl17
Danio rerio (zebrafish): klhl17

References:
Salinas GD et al. Actinfilin is a Cul3 substrate adaptor, linking GluR6 kainate receptor subunits to the ubiquitin-proteasome pathway. J Biol Chem 281:40164-73 (2006) PMID:17062563
